Possible Homo sapiens genes, matched automatically to the figure's text: CRTC1, PIK3R4, PIK3C3, RHEB

Caption: Rag GTPase-independent amino acid signaling pathway upstream of mTORC1. (A) Current model of mTORC1 activation by glutamine independently of Rag GTPases. v-ATPase is required for mTORC1 activity. The cycling of GTP-bound and GDP-bound Arf1 facilitates mTORC1 lysosomal localization and activation by glutamine. Positive regulators of mTORC1 are indicated in green. (B) Current model of Gtr1-independent TORC1 activation by glutamine. Pib2, Vsp34, and Vsp15 are required for TORC1 activation. Positive regulators of mTORC1 and TORC1 are indicated in green.
Paper: Amino acid and small GTPase regulation of mTORC1. Thu P. Nguyen, et al. Cell Logist. 2017;7(4):e1378794. PMC5739091, F2
Pathway figure: Rag GTPase-independent amino acid signaling pathway upstream of mTORC1
